aplnr2 (ZFIN:ZDB-GENE-030131-4347)
GO-CAM causal activity model. Organism: Danio rerio.

Annotated activities:
- aplnr2 has apelin receptor activity [direct assay: PMID 30631305]